# sucA - Burkholderia

Organism: Burkholderia
Source: RegPrecise 3
Regulator type: RNA regulatory element
Genomes: Burkholderia mallei ATCC 23344 (3 genes); Burkholderia xenovorans LB400 (3 genes); Burkholderia vietnamiensis G4 (3 genes); Burkholderia pseudomallei K96243 (3 genes); Burkholderia cepacia AMMD (3 genes); Burkholderia phymatum STM815 (3 genes); Burkholderia sp. 383 (3 genes); Burkholderia glumae BGR1 (3 genes)

Regulated gene orthologs, most conserved first:
- sucA (2-oxoglutarate dehydrogenase E1 component (EC 1.2.4.2)): 8 of 8 genomes (BMA1052, Bxe_A2812, Bcep1808_1474, BPSL1909, Bamb_1390, Bphy_1721, Bcep18194_A4649, bglu_1g19940)
- sucB (Dihydrolipoamide succinyltransferase component (E2) of 2-oxoglutarate dehydrogenase complex (EC 2.3.1.61)): 8 of 8 genomes (BMA1051, Bxe_A2811, Bcep1808_1475, BPSL1908, Bamb_1391, Bphy_1720, Bcep18194_A4650, bglu_1g19930)
- lpdA (Dihydrolipoamide dehydrogenase of 2-oxoglutarate dehydrogenase (EC 1.8.1.4)): 8 of 8 genomes (BMA1050, Bxe_A2810, Bcep1808_1476, BPSL1907, Bamb_1392, Bphy_1719, Bcep18194_A4651, bglu_1g19920)

Biological process: Tricarboxylic acid cycle
Regulator family: RF01070
